# glyceraldehyde 3-phosphate dehydrogenase (phosphorylating)
KEGG ortholog K00134
Symbol: GAPDH, gapA
EC: 1.2.1.12

## Reactions catalysed
  D-Glyceraldehyde 3-phosphate + Orthophosphate + NAD+ <=> 3-Phospho-D-glyceroyl phosphate + NADH + H+ (R01061)

## Pathways
  Glycolysis / Gluconeogenesis (map00010)
  Carbon fixation in photosynthetic organisms (map00710)
  Metabolic pathways (map01100)
  Biosynthesis of secondary metabolites (map01110)
  Microbial metabolism in diverse environments (map01120)
  Carbon metabolism (map01200)
  Biosynthesis of amino acids (map01230)
  HIF-1 signaling pathway (map04066)
  Alzheimer disease (map05010)
  Pathogenic Escherichia coli infection (map05130)
  Salmonella infection (map05132)
  Diabetic cardiomyopathy (map05415)

## Modules
  Glycolysis (Embden-Meyerhof pathway), glucose => pyruvate (M00001)
  Glycolysis, core module involving three-carbon compounds (M00002)
  Gluconeogenesis, oxaloacetate => fructose-6P (M00003)
  Reductive pentose phosphate cycle (Calvin cycle) (M00165)
  Semi-phosphorylative Entner-Doudoroff pathway, gluconate => glycerate-3P (M00308)
  Galactonate degradation, De Ley-Doudoroff pathway, galactonate => glycerate-3P (M00552)

## Functional classification
  KEGG Orthology (KO) > Brite Hierarchies > Protein families: genetic information processing > Membrane trafficking
  KEGG Orthology (KO) > Brite Hierarchies > Protein families: signaling and cellular processes > Exosome
  Enzymes > 1. Oxidoreductases > 1.2  Acting on the aldehyde or oxo group of donors > 1.2.1  With NAD+ or NADP+ as acceptor > 1.2.1.12  glyceraldehyde-3-phosphate dehydrogenase (phosphorylating)
  Membrane trafficking > Autophagy > Chaperone mediated autophagy (CMA) > Selective cargos
  Exosome > Exosomal proteins > Proteins found in most exosomes

## Genes in model organisms
  Homo sapiens (human): GAPDH
  Mus musculus (house mouse): Gm29667, Gapdh
  Drosophila melanogaster (fruit fly): Gapdh1, Gapdh2, CG9010
  Caenorhabditis elegans (nematode): gpd-4, gpd-3, gpd-2, gpd-1
  Saccharomyces cerevisiae (budding yeast): TDH3, TDH1, TDH2
  Arabidopsis thaliana (thale cress): GAPC2, GAPCP-2, GAPCP-1, GAPC1
  Escherichia coli K-12 MG1655: gapA
  Bacillus subtilis subsp. subtilis 168: gapA
  Rattus norvegicus (rat): Gapdhl2, Gapdhl3, 120096209, 120101714, 134480667, 134480898, 134483684, Gapdh-ps119, 134487102, Gapdh, Gapdhl10, Gapdhl9, Gapdhl6
  Danio rerio (zebrafish): gapdh
  Schizosaccharomyces pombe (fission yeast): tdh1, gpd3
  Oryza sativa japonica (Japanese rice): 4328446, GAPC3, GAPC2, 4341782, GAPC
  Mycobacterium tuberculosis H37Rv: gap
  Pseudomonas aeruginosa PAO1: PA3001, gapA
  Synechocystis sp. PCC 6803: gap1

## Cross-references
  COG: COG0057
  GO: 0004365

## References
  Ercolani L et al. Isolation and complete sequence of a functional human glyceraldehyde-3-phosphate dehydrogenase gene. J Biol Chem 263:15335-41 (1988) PMID:3170585
  Sirover MA. On the functional diversity of glyceraldehyde-3-phosphate dehydrogenase: biochemical mechanisms and regulatory control. Biochim Biophys Acta 1810:741-51 (2011) doi:10.1016/j.bbagen.2011.05.010
  Pruss B et al. Characterization of the glyceraldehyde 3-phosphate dehydrogenase from the extremely halophilic archaebacterium Haloarcula vallismortis. Arch Microbiol 160:5-11 (1993) PMID:8352651
